Pathway: tricarboxylic acid cycle
Organism: Pectobacterium carotovorum subsp. carotovorum (strain PC1)

Class: Carbohydrate metabolism

Sub-pathway: oxaloacetate from (S)-malate (quinone route)
Step 1 of 1: Probable malate:quinone oxidoreductase, gene mqo (PC1_2825), UniProt C6DAM1, EC 1.1.5.4
  (S)-malate + a quinone = a quinol + oxaloacetate [RHEA:46012]
  Cofactors: FAD
  Evidence for the pathway: by sequence model

Sub-pathway: succinate from succinyl-CoA (ligase route)
Step 1 of 1: Succinate--CoA ligase [ADP-forming] subunit beta, gene sucC (PC1_1238), UniProt C6DCD6, EC 6.2.1.5
  succinyl-CoA + ADP + phosphate => succinate + ATP + CoA [RHEA:17661]
  succinyl-CoA + GDP + phosphate => GTP + succinate + CoA [RHEA:22120]
  Cofactors: Mg(2+)
  Evidence for the pathway: by sequence model
